Candidate Mus musculus genes, from OCR of the figure and alias matching: Crh, cri, Otx2

Caption: Ingenuity Pathway Analysis (IPA) was conducted to identify the top canonical signaling pathways affected in male and female offspring born to GRP or SIR mothers with or without concomitant FLX treatment. Orange color = positive activation Z-score (pathways) and increased expression (individual genes), blue color = negative activation Z-score (pathways) and reduced expression (individual genes). For IPA-generated overview of the main biological themes, the most significant entities (canonical pathways, upstream regulators, biological functions and molecules) are shown, with connecting lines representing specific relationships (solid lines represent a direct relationship, slashed lines an indirect relationship and dotted lines and inferred relationship). Arrows represent directionality and activation, while blunt-ended lines represent inhibition. a Top 5 canonical pathways annotated with DEGs in SIR-VEH vs GRP-VEH male offspring. b IPA-generated overview of the main biological themes pertaining to the comparison between SIR-VEH vs GRP-VEH male offspring. c Top 5 canonical pathways annotated with DEGs in SIR-VEH vs GRP-VEH female offspring. d IPA-generated overview of the main biological themes pertaining to the comparison between SIR-VEH vs GRP-VEH female offspring. e Top 5 canonical pathways annotated with DEGs in SIR-FLX vs GRP-VEH male offspring. f IPA-generated overview of the main biological themes pertaining to the comparison between SIR-FLX vs GRP-VEH male offspring. g Top 5 canonical pathways annotated with DEGs in SIR-FLX vs GRP-VEH female offspring. h IPA-generated overview of the main biological themes pertaining to the comparison between SIR-FLX vs GRP-VEH female offspring. The analyses are based on gene expression data obtained from N = 5 animals per group and sex.
Paper: A novel murine model to study the impact of maternal depression and antidepressant treatment on biobehavioral functions in the offspring. Joseph Scarborough, et al. Mol Psychiatry. 2021;26(11):6756-6772. PMC8760069, F4
Pathway figure: Transcriptomic alterations induced by maternal SIR and FLX treatment
